Pathway figure: Immunity in Drosophila melanogaster — from microbial recognition to whole- organism physiology
Paper: Immunity in Drosophila melanogaster — from microbial recognition to whole- organism physiology. Nicolas Buchon, et al. Nat Rev Immunol. 2014 Dec;14(12):796-810. PMC6190593, Figure 5
Text mining of the figure suggests these Drosophila melanogaster genes: PGRP-LC, Akt, imd, Dif, foxo, tor, mTor, EcR, ca, GC, Nos, nanos

Caption: The Drosophila melanogaster immune response is integrated with multiple inter‑organ regulatory circuits. a | The fat body is a central regulator of metabolic control. Here, Toll signalling through the nuclear factor‑κB (NF‑κB) transcription factor Dif inhibits insulin signalling and retards growth, whereas forkhead box subgroup O (Foxo) — the downstream target of the insulin pathway — regulates the production of antimicrobial peptides (AMPs) and anabolic genes. b | In larvae, the steroid hormone Ecdysone is produced in a secretory organ associated with the brain (known as the ring gland), whereas the source of Ecdysone is less well characterized in adult flies. Ecdysone is a major regulator of the D. melanogaster lifecycle, as well as the immune response, through controlling the expression of peptidoglycan recognition protein LC (PGRP‑LC) in the fat body and the phagocytic activity of pupal haemocytes. c | The gut microbiota further influences the insulin signalling pathway by regulating the production of Drosophila insulin‑like peptides (Dilps) in the brain. Dilp production and robust growth are triggered by acetic acid that is produced by Acetobacter species in the gut, and potentially triggered by optimization of amino acid levels provided by other components of microbiota. d | The central nervous system further regulates immune responses in the Malpighian tubules through the production of neuropeptides that are thought to trigger a nitric oxide (NO)‑dependent NF‑κB response in this organ. The faded part of this panel indicates a hypothetical role for the Imd pathway. cGMP, cyclic guanosine monophosphate; EcR, Ecdysone receptor; GC, guanylyl cyclase; Imd, immune deficiency; IPC, insulin‑producing cell; Nos, nitric oxide synthase; Tor, target of rapamycin.
